alpha-acetyldigitoxin (cpd45666) in ModelSEED biochemistry

formula C43H66O14, charge 0, mass 806.986; SMILES CC(=O)O[C@H]1C[C@H](O[C@H]2[C@@H](O)C[C@H](O[C@H]3[C@@H](O)C[C@H](O[C@H]4CC[C@@]5(C)[C@H](CC[C@@H]6[C@@H]5CC[C@]5(C)[C@@H](C7=CC(=O)OC7)CC[C@]65O)C4)O[C@@H]3C)O[C@@H]2C)O[C@H](C)[C@H]1O; InChIKey HPMZBILYSWLILX-UMDUKNJSSA-N

MetaCyc CPD-22612

Formed in:
- Acetyl-CoA + Digitoxin <=> CoA + alpha-acetyldigitoxin (rxn59878)
Consumed in:
- H2O + alpha-acetyldigitoxin => Acetate + H+ + Digitoxin (rxn58030)